ethafluralin
Xenopus laevis, Comparative Toxicogenomics Database, MeSH C027392

Interactions in context:
- ethafluralin inhibits the reaction [[6-fluorotestosterone co-treated with Norgestrel] binds to and results in increased activity of AR.L protein] (PMID 33049310)
- ethafluralin binds to and results in increased activity of ESR1.L protein (PMID 33049310)
- ethafluralin binds to and results in increased activity of ESR2.L protein (PMID 33049310)
